SEED subsystem: Lactate utilization

Variant codes:

1 L-lactate utilization (LldD, and/or LldEFG)
2 D-lactate utilization (Dld, and/or DldD)
3 Both L-lactate and D-lactate utilization (combination of 1 and 2)
-1 No lactate utilization